Pathways of neurodegeneration - multiple diseases (part 1 of 2)
KEGG reference pathway map05022
Class: Human Diseases > Neurodegenerative disease

Neurodegeneration is generally defined as progressive, irreversible loss of neurons, which may affect either the peripheral or central nervous system (CNS). Neurodegenerative diseases (NDs) include highly debilitating illnesses, such as Alzheimer (AD), Parkinson disease (PD), amyotrophic lateral sclerosis, Huntington disease, spinocerebellar ataxias, and prion diseases (PrD). The hallmark event, which is thought to be at the root of these diseases, is the progressive accumulation of misfolded protein aggregates. Major basic processes include abnormal protein dynamics due to deficiency of the ubiquitin-proteosome-autophagy system, oxidative stress and free radical formation, endoplasmic reticulum stress, mitochondrial dysfunction and (secondary) disruptions of axonal transport.

Interactions and regulation
* Key: -> activation, -| inhibition, => induced expression, =| repressed expression, --- binding, -+- dissociation, ..> indirect effect, -/- lost interaction, ... state change.
* Protein --- UBB group (UBB, UBB_C, RP-L40e, RP-S27Ae)
* PRNP -| the complex of PSMA6 group (PSMA6, PSMA2, PSMA4, PSMA7, PSMA5, PSMA1, PSMA3, PSMB6, PSMB7, PSMB3, PSMB2, PSMB5, PSMB1, PSMB4) + PSMC2 group (PSMC2, PSMC1, PSMC4, PSMC6, PSMC3, PSMC5, PSMD2, PSMD1, PSMD3, PSMD9, PSMD12, PSMD11, PSMD6, PSMD7, PSMD13, PSMD4, PSMD14, PSMD8, RPN13, SHFM1)
* SOD1 -| the complex of PSMA6 group + PSMC2 group
* SNCA -| the complex of PSMA6 group + PSMC2 group
* Amyloid beta protein 40/Amyloid beta protein 42 -| the complex of PSMA6 group + PSMC2 group
* HD -| the complex of PSMA6 group + PSMC2 group
* TARDBP -> PSMA6 group (indirect effect)
* Amyloid beta protein 40/Amyloid beta protein 42 -> CHRM1/CHRM3/CHRM5; GRIN1 group (GRIN1, GRIN2A, GRIN2B, GRIN2C, GRIN2D)
* Amyloid beta protein 40/Amyloid beta protein 42 -> GRM5 (indirect effect)
* CHRM1/CHRM3/CHRM5 -> GNAQ
* GNAQ -> PLCB/PLCG1
* PLCB/PLCG1 -> Diacylglycerol; D-myo-Inositol 1,4,5-trisphosphate
* Diacylglycerol -> PRKCA/PRKCB/PRKCG
* PRKCA/PRKCB/PRKCG -| TRPC3
* D-myo-Inositol 1,4,5-trisphosphate -> ITPR1/ITPR2/ITPR3
* GRM5 -> GNAQ
* Acetylcholine -> CHRM1/CHRM3/CHRM5
* SPTBN2 -| GRM1 (phosphorylation)
* GRM1 -> GNAQ
* UBE2L3/UBE2L6 --- UBB group
* PRNP -> GRIN1 group (indirect effect)
* PSEN1/PSEN2 -> ITPR1/ITPR2/ITPR3; RYR1/RYR2/RYR3
* VAPB -| ATF6A
* ATF6A => DDIT3; HSPA5; XBP1
* UBE1/UBE1L --- UBB group
* L-Glutamate -> GRM5; GRIN1 group; GRIA1 group (GRIA1, GRIA2, GRIA3, GRIA4)
* PDYN -> GRIN1 group
* HD -/- DLG4
* DLG4 -> GRIN1 group
* PARK2 -> PLCB/PLCG1
* HD -> ITPR1/ITPR2/ITPR3
* ATXN2/ATXN3 -> ITPR1/ITPR2/ITPR3
* Calcium cation -> CALM
* CALM -> PPP3C/PPP3R
* PPP3C/PPP3R -> BAD (dephosphorylation)
* BAD -> CYC (indirect effect)
* CYC -> CASP9
* CASP9 -> CASP3
* SOD1 -| HSPA5
* HSPA5 -| ATF6A; ERN1; EIF2AK3
* ERN1 -> XBP1; TRAF2
* TRAF2 -> MAP3K5; CASP12
* MAP3K5 -> MAP2K7
* MAP2K7 -> JNK (phosphorylation)
* XBP1 => DDIT3
* EIF2AK3 -> EIF2S1
* EIF2S1 -> ATF4
* ATF4 => DDIT3
* SNCA -| HSPA5
* Amyloid beta protein 40/Amyloid beta protein 42 -> CACNA1B group (CACNA1B, CACNA1C, CACNA1D, CACNA1F, CACNA1S); CHRNA7; TNFRSF6
* TNFRSF6 -> FADD
* FADD -> CASP8
* CASP8 -> BID
* BID -> BAX; BAK
* PRNP -| CACNA1B group
* HD -| STX1A
* STX1A -| CACNA1B group
* PRNP -| HSPA5
* HD -> MAP3K10
* MAP3K10 -> MAP2K7 (phosphorylation)
* Rotenone -| ND1 group (ND1, ND2, ND3, ND4, ND4L, ND5, ND6, NDUFV1, NDUFV2, NDUFV3, NDUFA1, NDUFA2, NDUFA3, NDUFA4, NDUFA5, NDUFA6, NDUFA7, NDUFA8, NDUFA9, NDUFA10, NDUFAB1, NDUFA11, NDUFA12, NDUFA13, NDUFB1, NDUFB2, NDUFB3, NDUFB4, NDUFB5, NDUFB6, NDUFB7, NDUFB8, NDUFB9, NDUFB10, NDUFB11, NDUFS1, NDUFS2, NDUFS3, NDUFS4, NDUFS5, NDUFS6, NDUFS7, NDUFS8, NDUFC1, NDUFC2)
* TNFSF6 -> TNFRSF6
* 1-Methyl-4-phenylpyridinium -| ND1 group
* PINK1 -| ND1 group
* SNCA -| ND1 group
* TARDBP -| ND1 group
* LRRK2 -> CYC (indirect effect)
* HD -/- the complex of HIP1 + IFT57 + CASP8
* the complex of HIP1 + IFT57 + CASP8 -> CASP3
* CASP12 -> CASP3
* Maneb -| UQCRFS1 group (UQCRFS1, CYTB, CYC1, QCR1, QCR2, QCR6, QCR7, QCR8, QCR9, QCR10)
* SOD1 -| VDAC1; TOM40
* SOD1 -> Superoxide/Hydrogen peroxide (indirect effect)
* Amyloid beta protein 40/Amyloid beta protein 42 -| COX3 group (COX3, COX1, COX2, COX4, COX5A, COX5B, COX6A, COX6B, COX6C, COX7A, COX7B, COX7C, COX8)
* HD -| SDHA group (SDHA, SDHB, SDHC, SDHD); UQCRFS1 group
* BCL2 -| VDAC1
* HTRA2 -| CYC
* TRAP1 -| CYC
* APAF1 -> CASP9
* PINK1 -/- PARK2
* PARK2 -/- MFN1/MFN2
* Amyloid beta protein 40/Amyloid beta protein 42 -> PPID
* Amyloid beta protein 40/Amyloid beta protein 42 -| HSD17B10
* HSD17B10 -> VDAC1 group (VDAC1, SLC25A4S, PPIF, VDAC2, VDAC3)
* VDAC1 group -> CYC (indirect effect)
* PPID -> VDAC1 group
* PARK7 -/- BCL2L1
* BCL2L1 -/- BAX
* BAX -> CYC (indirect effect)
* PARK2 -/- BAX
* TNF -> TNFRSF1A/TNFRSF1B
* TNFRSF1A/TNFRSF1B -> DAXX
* DAXX -> MAP3K5
* MAP3K5 -> MAP2K3; MAP2K6 (phosphorylation)
* MAP2K3 -> P38 (phosphorylation)
* MAP2K6 -> P38 (phosphorylation)
* OPTN -/- MAP1LC
* NEFL -| KIF5/KLC
* the complex of TBK1 + TANK -> SMCR8 (phosphorylation)
* the complex of TBK1 + TANK -/- SQSTM1
* SQSTM1 -/- MAP1LC
* RAB1A -/- C9ORF72
* C9ORF72 -/- the complex of ULK1/ULK2 + ATG13 + ATG101
* the complex of ULK1/ULK2 + ATG13 + ATG101 -> the complex of BECN + PIK3R4 (phosphorylation)
* AMBRA1 -> BECN (phosphorylation)
* HD -| BECN
* ATXN3 -/- BECN
* ALS2 -/- RAB5A
* ALS2 --- RAC1
* PSEN1 -> GSK3B
* GSK3B -| KIF5/KLC (phosphorylation)
* NEF3 -| KIF5/KLC
* NEFH -| KIF5/KLC
* MTOR -| ULK1/ULK2
* ATG101 -> RB1CC1 (phosphorylation)
* the complex of BECN + PIK3R4 + NRBF2 + PIK3C3 + ATG14L -> 1-Phosphatidyl-1D-myo-inositol 3-phosphate
* 1-Phosphatidyl-1D-myo-inositol 3-phosphate -> WIPI1_2; ZFYVE1
* ATG2 --- WIPI1_2
* Calcium cation -> PPP3C/PPP3R; CAPN1/CAPN2
* CAPN1/CAPN2 -> CDK5R1
* PPP3C/PPP3R -> GSK3B
* GSK3B -> MAPT (phosphorylation)
* MAPT -| TUBA; TUBB
* CALM -> CAMK2
* CAMK2 -> MAPT (phosphorylation)
* CDK5R1 -> MAPT (phosphorylation)
* PRNP -> GSK3B; CSNK2A/CSNK2B
* CSNK2A/CSNK2B -| KIF5/KLC (phosphorylation)
* HD -> JNK
* JNK -| KIF5/KLC (phosphorylation)
* FZD1_7 group (FZD1_7, FZD2, FZD3, FZD4, FZD5_8, FZD6, FZD9_10, FZDN) -> DVL
* DVL -| GSK3B
* GSK3B -| CTNNB1 (phosphorylation)
* CDK5 -> MAPT (phosphorylation)
* SOD1 -| DNAH group (DNAH, DNALI, DNAI1, DNAI2, DNAL1, DNAL4)
* Amyloid beta protein 40/Amyloid beta protein 42 -> AGER
* Amyloid beta protein 40/Amyloid beta protein 42 -> DKK1_2_4 (indirect effect)
* DKK1_2_4 -| WNT1 group (WNT1, WNT2, WNT3, WNT4, WNT5, WNT6, WNT7, WNT8, WNT9, WNT10, WNT11, WNT16)
* WNT1 group -> the complex of LRP5_6 + FZD1_7 group
* AGER -> HRAS/KRAS/NRAS; NOX1/CYBB/NOX4
* NOX1/CYBB/NOX4 -> Superoxide
* Superoxide -> RELA/NFKB1
* RELA/NFKB1 => NOS2; PTGS2; TNF; IL6; IL1A/IL1B; CSF1
* HRAS/KRAS/NRAS -> ARAF/BRAF/RAF1
* ARAF/BRAF/RAF1 -> MAP2K1/MAP2K2 (phosphorylation)
* MAP2K1/MAP2K2 -> ERK (phosphorylation)
* [Protein]-N(epsilon)-(carboxymethyl)lysine/[Protein]-N(epsilon)-(carboxyethyl)lysine/[Protein]-pyrraline -> AGER

Orthologs on the map
* wingless-type MMTV integration site family, member 2 (WNT2, K00182): human WNT2, WNT2B
* succinate dehydrogenase (ubiquinone) flavoprotein subunit (SDHA, SDH1, K00234) [EC 1.3.5.1]: human SDHA; budding yeast SDH9, SDH1
* succinate dehydrogenase (ubiquinone) iron-sulfur subunit (SDHB, SDH2, K00235) [EC 1.3.5.1]: human SDHB; budding yeast SDH2
* succinate dehydrogenase (ubiquinone) cytochrome b560 subunit (SDHC, SDH3, K00236): human SDHC; budding yeast SDH3, SHH3
* succinate dehydrogenase (ubiquinone) membrane anchor subunit (SDHD, SDH4, K00237): human SDHD; budding yeast SDH4, SHH4
* wingless-type MMTV integration site family, member 3 (WNT3, K00312): human WNT3, WNT3A
* wingless-type MMTV integration site family, member 4 (WNT4, K00408): human WNT4
* ubiquinol-cytochrome c reductase iron-sulfur subunit (UQCRFS1, RIP1, K00411) [EC 7.1.1.8]: human UQCRFS1; budding yeast RIP1
* ubiquinol-cytochrome c reductase cytochrome b subunit (CYTB, petB, K00412): human MT-CYB; budding yeast COB, BI2, BI3, BI4
* ubiquinol-cytochrome c reductase cytochrome c1 subunit (CYC1, CYT1, K00413): human CYC1; budding yeast CYT1
* ubiquinol-cytochrome c reductase core subunit 1 (QCR1, UQCRC1, K00414): human UQCRC1; budding yeast COR1
* ubiquinol-cytochrome c reductase core subunit 2 (QCR2, UQCRC2, K00415): human UQCRC2; budding yeast QCR2
* ubiquinol-cytochrome c reductase subunit 6 (QCR6, UQCRH, K00416): human UQCRHL, UQCRH; budding yeast QCR6
* ubiquinol-cytochrome c reductase subunit 7 (QCR7, UQCRB, K00417): human UQCRB; budding yeast QCR7
* ubiquinol-cytochrome c reductase subunit 8 (QCR8, UQCRQ, K00418): human UQCRQ; budding yeast QCR8
* ubiquinol-cytochrome c reductase subunit 9 (QCR9, UCRC, K00419): human UQCR10; budding yeast QCR9
* ubiquinol-cytochrome c reductase subunit 10 (QCR10, UQCR, K00420): human UQCR11; budding yeast QCR10
* glutathione peroxidase (gpx, btuE, K00432) [EC 1.11.1.9]: human GPX6, GPX1, GPX2, GPX3, GPX5, GPX7, GPX8; E. coli btuE
* wingless-type MMTV integration site family, member 5 (WNT5, K00444): human WNT5A, WNT5B
* wingless-type MMTV integration site family, member 6 (WNT6, K00445): human WNT6
* wingless-type MMTV integration site family, member 7 (WNT7, K00572): human WNT7A, WNT7B
* wingless-type MMTV integration site family, member 8 (WNT8, K00714): human WNT8A, WNT8B
* phosphatidylinositol 3-kinase (PIK3C3, VPS34, K00914) [EC 2.7.1.137]: human PIK3C3; budding yeast VPS34
* wingless-type MMTV integration site family, member 9 (WNT9, K01064): human WNT9A, WNT9B
* phosphatidylinositol phospholipase C, gamma-1 (PLCG1, K01116) [EC 3.1.4.11]: human PLCG1
* wingless-type MMTV integration site family, member 10 (WNT10, K01357): human WNT10B, WNT10A
* calpain-1 (CAPN1, K01367) [EC 3.4.22.52]: human CAPN1
* wingless-type MMTV integration site family, member 11 (WNT11, K01384): human WNT11
* wingless-type MMTV integration site family, member 16 (WNT16, K01558): human WNT16
* apoptotic protease-activating factor (APAF1, K02084): human APAF1
* adenomatosis polyposis coli protein (APC, K02085): human APC2, APC
* cyclin-dependent kinase 5 (CDK5, K02090) [EC 2.7.11.22]: human CDK5
* catenin beta 1 (CTNNB1, K02105): human CTNNB1
* F-type H+-transporting ATPase subunit 8 (ATPeF08, MTATP8, K02125): human MT-ATP8; budding yeast ATP8
* F-type H+-transporting ATPase subunit a (ATPeF0A, MTATP6, K02126): human MT-ATP6; budding yeast ATP6
* F-type H+-transporting ATPase subunit b (ATPeF0B, ATP5F1, K02127): human ATP5PB; budding yeast ATP4
* F-type H+-transporting ATPase subunit c (ATPeF0C, ATP5G, K02128): human ATP5MC1, ATP5MC2, ATP5MC3; budding yeast OLI1
* F-type H+-transporting ATPase subunit 6 (ATPeF0F6, ATP5J, K02131): human ATP5PF
* F-type H+-transporting ATPase subunit alpha (ATPeF1A, ATP5A1, K02132): human ATP5F1A; budding yeast ATP1
* F-type H+-transporting ATPase subunit beta (ATPeF1B, ATP5B, K02133) [EC 7.1.2.2]: human ATP5F1B; budding yeast ATP2
* F-type H+-transporting ATPase subunit delta (ATPeF1D, ATP5D, K02134): human ATP5F1D; budding yeast ATP16
* F-type H+-transporting ATPase subunit epsilon (ATPeF1E, ATP5E, K02135): human ATP5F1E; budding yeast ATP15
* F-type H+-transporting ATPase subunit gamma (ATPeF1G, ATP5C1, K02136): human ATP5F1C; budding yeast ATP3
* F-type H+-transporting ATPase subunit O (ATPeF0O, ATP5O, K02137): human ATP5PO; budding yeast ATP5
* F-type H+-transporting ATPase subunit d (ATPeF0D, ATP5H, K02138): human ATP5PD; budding yeast ATP7
* axin 1 (AXIN1, K02157): human AXIN1
* Bcl-2-antagonist of cell death (BAD, K02158): human BAD
* apoptosis regulator BAX (BAX, K02159): human BAX
* apoptosis regulator Bcl-2 (BCL2, K02161): human BCL2
* dickkopf 1/2/4 (DKK1_2_4, K02165): human DKK1, DKK4, DKK2
* calmodulin (CALM, K02183): human CALML6, CALML5, CALM1, CALM2, CALM3, CALML3, CALML4; budding yeast CMD1
* caspase 3 (CASP3, K02187) [EC 3.4.22.56]: human CASP3
* frizzled 2 (FZD2, K02235): human FZD2
* cytochrome c oxidase subunit 1 (COX1, K02256) [EC 7.1.1.9]: human MT-CO1; budding yeast COX1, AI4, AI5_ALPHA
* cytochrome c oxidase subunit 2 (COX2, K02261): human MT-CO2; budding yeast COX2
* cytochrome c oxidase subunit 3 (COX3, K02262): human MT-CO3; budding yeast COX3
* cytochrome c oxidase subunit 4 (COX4, K02263): human COX4I1, COX4I2; budding yeast COX5B, COX5A
* cytochrome c oxidase subunit 5a (COX5A, K02264): human COX5A; budding yeast COX6
* cytochrome c oxidase subunit 5b (COX5B, K02265): human COX5B; budding yeast COX4
* cytochrome c oxidase subunit 6a (COX6A, K02266): human COX6A1, COX6A2; budding yeast COX13
* cytochrome c oxidase subunit 6b (COX6B, K02267): human COX6B2, COX6B1; budding yeast COX12
* cytochrome c oxidase subunit 6c (COX6C, K02268): human COX6C
* cytochrome c oxidase subunit 7a (COX7A, K02270): human COX7A1, COX7A2, COX7A2L
* cytochrome c oxidase subunit 7b (COX7B, K02271): human COX7B, COX7B2
* cytochrome c oxidase subunit 7c (COX7C, K02272): human COX7C; budding yeast COX8
* cytochrome c oxidase subunit 8 (COX8, K02273): human COX8A, COX8C
* death-associated protein 6 (DAXX, K02308): human DAXX
* frizzled 3 (FZD3, K02329): human FZD3
* segment polarity protein dishevelled (DVL, K02353): human DVL1, DVL2, DVL3
* frizzled 4 (FZD4, fz4, K02354): human FZD4
* FAS-associated death domain protein (FADD, K02373): human FADD
* frizzled 5/8 (FZD5_8, fz2, K02375): human FZD5, FZD8
* frizzled 6 (FZD6, K02376): human FZD6
* frizzled 1/7 (FZD1_7, fz, K02432): human FZD1, FZD7
* nuclear factor NF-kappa-B p105 subunit (NFKB1, K02580): human NFKB1
* classical protein kinase C alpha type (PRKCA, K02677) [EC 2.7.11.13]: human PRKCA, PRKCB, PRKCG; budding yeast PKC1
* 20S proteasome subunit alpha 6 (PSMA1, K02725) [EC 3.4.25.1]: human PSMA1; budding yeast PRE5
* 20S proteasome subunit alpha 2 (PSMA2, K02726) [EC 3.4.25.1]: human PSMA2; budding yeast PRE8
* 20S proteasome subunit alpha 7 (PSMA3, K02727) [EC 3.4.25.1]: human PSMA3; budding yeast PRE10
* 20S proteasome subunit alpha 3 (PSMA4, K02728) [EC 3.4.25.1]: human PSMA4; budding yeast PRE9
* 20S proteasome subunit alpha 5 (PSMA5, K02729) [EC 3.4.25.1]: human PSMA5; budding yeast PUP2
* 20S proteasome subunit alpha 1 (PSMA6, K02730) [EC 3.4.25.1]: human PSMA6; budding yeast SCL1
* 20S proteasome subunit alpha 4 (PSMA7, K02731) [EC 3.4.25.1]: human PSMA8, PSMA7; budding yeast PRE6
* 20S proteasome subunit beta 6 (PSMB1, K02732) [EC 3.4.25.1]: human PSMB1; budding yeast PRE7
* 20S proteasome subunit beta 4 (PSMB2, K02734) [EC 3.4.25.1]: human PSMB2; budding yeast PRE1
* 20S proteasome subunit beta 3 (PSMB3, K02735) [EC 3.4.25.1]: human PSMB3; budding yeast PUP3
* 20S proteasome subunit beta 7 (PSMB4, K02736) [EC 3.4.25.1]: human PSMB4; budding yeast PRE4
* 20S proteasome subunit beta 5 (PSMB5, K02737) [EC 3.4.25.1]: human PSMB5; budding yeast PRE2
* 20S proteasome subunit beta 1 (PSMB6, K02738) [EC 3.4.25.1]: human PSMB6; budding yeast PRE3
* 20S proteasome subunit beta 2 (PSMB7, K02739) [EC 3.4.25.1]: human PSMB7; budding yeast PUP1
* GTPase HRas (HRAS, K02833): human HRAS
* frizzled 9/10 (FZD9_10, CD349_50, K02842): human FZD10, FZD9
* ubiquitin-large subunit ribosomal protein L40e (RP-L40e, RPL40, K02927): human UBA52; budding yeast RPL40A, RPL40B
* ubiquitin-small subunit ribosomal protein S27Ae (RP-S27Ae, RPS27A, K02977): human RPS27A; budding yeast RPS31
* 26S proteasome regulatory subunit N1 (PSMD2, RPN1, K03028): human PSMD2; budding yeast RPN1
* 26S proteasome regulatory subunit N10 (PSMD4, RPN10, K03029): human PSMD4; budding yeast RPN10
* 26S proteasome regulatory subunit N11 (PSMD14, RPN11, K03030): human PSMD14; budding yeast RPN11
* 26S proteasome regulatory subunit N12 (PSMD8, RPN12, K03031): human PSMD8; budding yeast RPN12
* 26S proteasome regulatory subunit N2 (PSMD1, RPN2, K03032): human PSMD1; budding yeast RPN2
* 26S proteasome regulatory subunit N3 (PSMD3, RPN3, K03033): human PSMD3; budding yeast RPN3
* 26S proteasome regulatory subunit N5 (PSMD12, RPN5, K03035): human PSMD12; budding yeast RPN5
* 26S proteasome regulatory subunit N6 (PSMD11, RPN6, K03036): human PSMD11; budding yeast RPN6
* 26S proteasome regulatory subunit N7 (PSMD6, RPN7, K03037): human PSMD6; budding yeast RPN7
* 26S proteasome regulatory subunit N8 (PSMD7, RPN8, K03038): human PSMD7; budding yeast RPN8
* 26S proteasome regulatory subunit N9 (PSMD13, RPN9, K03039): human PSMD13; budding yeast RPN9
* 26S proteasome regulatory subunit T1 (PSMC2, RPT1, K03061): human PSMC2; budding yeast RPT1
* 26S proteasome regulatory subunit T2 (PSMC1, RPT2, K03062): human PSMC1; budding yeast RPT2
* 26S proteasome regulatory subunit T3 (PSMC4, RPT3, K03063): human PSMC4; budding yeast RPT3
* 26S proteasome regulatory subunit T4 (PSMC6, RPT4, K03064): human PSMC6; budding yeast RPT4
* 26S proteasome regulatory subunit T5 (PSMC3, RPT5, K03065): human PSMC3; budding yeast RPT5
* 26S proteasome regulatory subunit T6 (PSMC5, RPT6, K03066): human PSMC5; budding yeast RPT6
* low density lipoprotein receptor-related protein 5/6 (LRP5_6, K03068): human LRP6, LRP5
* frequently rearranged in advanced T-cell lymphomas 1 (FRAT1, K03069): human FRAT1
* glycogen synthase kinase 3 beta (GSK3B, K03083) [EC 2.7.11.26]: human GSK3B
* frequently rearranged in advanced T-cell lymphomas 2 (FRAT2, K03096): human FRAT2
* casein kinase II subunit alpha (CSNK2A, K03097) [EC 2.7.11.1]: human CSNK2A1, CSNK2A2, CSNK2A3; budding yeast CKA1, CKA2
* casein kinase II subunit beta (CSNK2B, K03115): human CSNK2B; budding yeast CKB1, CKB2
* tumor necrosis factor superfamily, member 2 (TNF, TNFA, K03156): human TNF
* tumor necrosis factor receptor superfamily member 1A (TNFRSF1A, TNFR1, K03158): human TNFRSF1A
* TNF receptor-associated factor 2 (TRAF2, K03173) [EC 2.3.2.27]: human TRAF2
* ubiquitin-activating enzyme E1 (UBE1, UBA1, K03178) [EC 6.2.1.45]: human UBA1; budding yeast UBA1
* wingless-type MMTV integration site family, member 1 (WNT1, K03209): human WNT1
* translation initiation factor 2 subunit 1 (EIF2S1, K03237): human EIF2S1; budding yeast SUI2
* catalase (katE, CAT, K03781) [EC 1.11.1.6]: human CAT; budding yeast CTA1, CTT1; E. coli katE
* calpain-2 (CAPN2, K03853) [EC 3.4.22.53]: human CAPN2
* NADH-ubiquinone oxidoreductase chain 1 (ND1, K03878) [EC 7.1.1.2]: human MT-ND1
* NADH-ubiquinone oxidoreductase chain 2 (ND2, K03879) [EC 7.1.1.2]: human MT-ND2
* NADH-ubiquinone oxidoreductase chain 3 (ND3, K03880) [EC 7.1.1.2]: human MT-ND3
* NADH-ubiquinone oxidoreductase chain 4 (ND4, K03881) [EC 7.1.1.2]: human MT-ND4
* NADH-ubiquinone oxidoreductase chain 4L (ND4L, K03882) [EC 7.1.1.2]: human MT-ND4L
* NADH-ubiquinone oxidoreductase chain 5 (ND5, K03883) [EC 7.1.1.2]: human MT-ND5
* NADH-ubiquinone oxidoreductase chain 6 (ND6, K03884) [EC 7.1.1.2]: human MT-ND6
* NADH dehydrogenase (ubiquinone) Fe-S protein 1 (NDUFS1, K03934) [EC 7.1.1.2]: human NDUFS1
* NADH dehydrogenase (ubiquinone) Fe-S protein 2 (NDUFS2, K03935) [EC 7.1.1.2]: human NDUFS2
* NADH dehydrogenase (ubiquinone) Fe-S protein 3 (NDUFS3, K03936) [EC 7.1.1.2]: human NDUFS3
* NADH dehydrogenase (ubiquinone) Fe-S protein 4 (NDUFS4, K03937): human NDUFS4
* NADH dehydrogenase (ubiquinone) Fe-S protein 5 (NDUFS5, K03938): human NDUFS5
* NADH dehydrogenase (ubiquinone) Fe-S protein 6 (NDUFS6, K03939): human NDUFS6
* NADH dehydrogenase (ubiquinone) Fe-S protein 7 (NDUFS7, K03940) [EC 7.1.1.2]: human NDUFS7
* NADH dehydrogenase (ubiquinone) Fe-S protein 8 (NDUFS8, K03941) [EC 7.1.1.2]: human NDUFS8
* NADH dehydrogenase (ubiquinone) flavoprotein 1 (NDUFV1, K03942) [EC 7.1.1.2]: human NDUFV1
* NADH dehydrogenase (ubiquinone) flavoprotein 2 (NDUFV2, K03943) [EC 7.1.1.2]: human NDUFV2
* NADH dehydrogenase (ubiquinone) flavoprotein 3 (NDUFV3, K03944): human NDUFV3
* NADH dehydrogenase (ubiquinone) 1 alpha subcomplex subunit 1 (NDUFA1, K03945): human NDUFA1
* NADH dehydrogenase (ubiquinone) 1 alpha subcomplex subunit 2 (NDUFA2, K03946): human NDUFA2
* NADH dehydrogenase (ubiquinone) 1 alpha subcomplex subunit 3 (NDUFA3, K03947): human NDUFA3
* NADH dehydrogenase (ubiquinone) 1 alpha subcomplex subunit 4 (NDUFA4, K03948): human 107984365, COXFA4, COXFA4L2
